Organism: Burkholderia cenocepacia (strain ATCC BAA-245 / DSM 16553 / LMG 16656 / NCTC 13227 / J2315 / CF5610) (Burkholderia cepacia (strain J2315))

Sub-pathway: CoA from (R)-pantothenate
Step 1 of 5: Type III pantothenate kinase, gene coaX (BceJ2315_06870), UniProt B4E9P3, EC 2.7.1.33
  (R)-pantothenate + ATP = (R)-4'-phosphopantothenate + ADP + H(+) [RHEA:16373]
  Cofactors: NH4(+), K(+)
  Location: Cytoplasm
  Evidence for the pathway: by sequence model
Step 4 of 5: Phosphopantetheine adenylyltransferase, gene coaD (BceJ2315_07880), UniProt B4EAQ8, EC 2.7.7.3
  (R)-4'-phosphopantetheine + ATP + H(+) = 3'-dephospho-CoA + diphosphate [RHEA:19801]
  Cofactors: Mg(2+)
  Location: Cytoplasm
  Evidence for the pathway: by sequence model

Pathway: coenzyme A biosynthesis (cofactor biosynthesis) in Burkholderia cenocepacia (strain ATCC BAA-245 / DSM 16553 / LMG 16656 / NCTC 13227 / J2315 / CF5610) (Burkholderia cepacia (strain J2315)).
